Dihydropteroate
KEGG compound C00921
Also called: 7,8-Dihydropteroate

[Properties]
- Formula: C14H14N6O3
- Exact mass: 314.1127
- Mol weight: 314.30

[Reactions]
- ATP + Dihydropteroate + L-Glutamate <=> ADP + Orthophosphate + Dihydrofolate (R02237, EC 6.3.2.12, 6.3.2.17)
- 6-(Hydroxymethyl)-7,8-dihydropterin + 4-Aminobenzoate <=> Dihydropteroate + H2O (R03066, EC 2.5.1.15)
- 6-Hydroxymethyl-7,8-dihydropterin diphosphate + 4-Aminobenzoate <=> Diphosphate + Dihydropteroate (R03067, EC 2.5.1.15)

[Pathways]
- Folate biosynthesis (map00790)
- Metabolic pathways (map01100)
- Biosynthesis of cofactors (map01240)

[Modules]
- Tetrahydrofolate biosynthesis, GTP => THF (M00126)
- Tetrahydrofolate biosynthesis, mediated by ribA and trpF, GTP => THF (M00840)
- Tetrahydrofolate biosynthesis, mediated by PTPS, GTP => THF (M00841)

[Cross-references]
- PubChem: 4175
- ChEBI: 17839 4581
- KNApSAcK: C00007228
- PDB-CCD: 78H[PDBj]
- J-GLOBAL: J670.934F
